RHEA:60576: [methyl-Co(III) tetramethylammonium-specific corrinoid protein]:coenzyme M methyltransferase

Enzyme classification: EC 2.1.1.253, [methyl-Co(III) tetramethylammonium-specific corrinoid protein]:coenzyme M methyltransferase
Equation: methyl-Co(III)-[tetramethylammonium-specific corrinoid protein] + coenzyme M = Co(I)-[tetramethylammonium-specific corrinoid protein] + methyl-coenzyme M + H(+)
Left side:
- methyl-Co(III)-[tetramethylammonium-specific corrinoid protein]: GENERIC:15463; reactive part methyl-Co(III) (CHEBI:85035)
- coenzyme M [coenzyme M(1−)]: CHEBI:58319; formula C2H5O3S2, charge -1; SMILES O=S(=O)([O-])CCS
Right side:
- Co(I)-[tetramethylammonium-specific corrinoid protein]: GENERIC:15462; reactive part Co(+) (CHEBI:85033)
- methyl-coenzyme M [methyl-CoM(1−)]: CHEBI:58286; formula C3H7O3S2, charge -1; SMILES CSCCS(=O)(=O)[O-]
- H(+) [hydron]: CHEBI:15378; formula H, charge 1; SMILES [H+]
Reaction SMILES (left to right): C[Co+2].O=S(=O)([O-])CCS>>[Co+].CSCCS(=O)(=O)[O-].[H+]
Status: approved, chemically balanced.
Cross-references: MetaCyc RXN-8133; KEGG R10000
Comment: As the precise nature of the corrinoid is not known, it has not been included in the reactive part of the [tetramethylammonium-specific corrinoid protein] macromolecule.

Literature: PMID:9732435
